MNXR203052: reaction in the MetaNetX namespace

Reaction: a ganglioside Ac-O-8-GD3 (MNXM1561362) = a ganglioside Ac-O-9-GD3 (MNXM1561364)
Mass and charge balanced.

The same reaction in each source database:
- Rhea 79523: a ganglioside Ac-O-8-GD3 = a ganglioside Ac-O-9-GD3
